A biochemical reaction

Equation:
Very-long-chain acyl-CoA + NADP+ <=> Very-long-chain trans-2,3-dehydroacyl-CoA + NADPH + H+

Compounds:
  NADPH (C00005, C21H30N7O17P3)
  NADP+ (C00006, C21H29N7O17P3)
  H+ (C00080, H)
  Very-long-chain acyl-CoA (C20876, C26H43N7O17P3SR)
  Very-long-chain trans-2,3-dehydroacyl-CoA (C20879, C26H41N7O17P3SR)

Substrate-product pairs:
  NADPH / NADP+ (RC00001)
  Very-long-chain acyl-CoA / Very-long-chain trans-2,3-dehydroacyl-CoA (RC00052)

Pathways:
  Fatty acid elongation (map00062)
  Metabolic pathways (map01100)
  Biosynthesis of secondary metabolites (map01110)

Name of this reaction: very-long-chain acyl-CoA:NADP+ oxidoreductase
KEGG reaction R10828

Enzymes:
  very-long-chain enoyl-CoA reductase (EC 1.3.1.93)

Orthologs:
  very-long-chain enoyl-CoA reductase (TER, TSC13, K10258): human TECR; budding yeast TSC13; Arabidopsis CER10

Comment:
  Elongation of C16/C18 acyl-CoAs to very-long-chain acyl CoAs.

Cross-references:
  RHEA: 14476
